(Indol-3-yl)glycolaldehyde
KEGG compound C03230
Also called: 3-Indoleglycolaldehyde

Properties:
- Formula: C10H9NO2
- Exact mass: 175.0633
- Mol weight: 175.18

Reactions:
- L-Tryptophan + Oxygen <=> (Indol-3-yl)glycolaldehyde + Ammonia + CO2 (R00681, EC 1.13.99.3)

Pathways:
- Tryptophan metabolism (map00380)
- Metabolic pathways (map01100)

Cross-references:
- PubChem: 6101
- ChEBI: 15976
- J-GLOBAL: J2.368.984G
